Operon: hslVU
Organism: Escherichia coli K-12 MG1655
Source: RegulonDB 14.5
Location: 4120416-4122287, reverse strand
Promoter sequences: the transcription start is the capital letter

Genes in order:
1. hslV (b3932): peptidase component of the HslVU protease
2. hslU (b3931): ATPase component of the HslVU protease

Transcription units:
- hslV, hslU, from promoter hslVp (sigma32), start -67 from hslV, sequence atacaaactgcattcggctcgccgccgggggttgaaaccctcaaaatcccccccatctatAattgcattatgccccgtact; ends at a mapped terminator. Strong evidence, PMID 8244018, 16952953, 19440251.
